5-hydroxydecanoic acid
Mus musculus, Comparative Toxicogenomics Database, MeSH C052853

Interactions in context:
- 5-hydroxydecanoic acid inhibits the reaction [Diazoxide inhibits the reaction [Bleomycin results in increased expression of ACTA2 protein]] (PMID 37783230)
- 5-hydroxydecanoic acid inhibits the reaction [baicalein inhibits the reaction [Bleomycin affects the expression of and affects the localization of AIFM1 protein]] (PMID 37783230)
- 5-hydroxydecanoic acid inhibits the reaction [Diazoxide inhibits the reaction [Bleomycin affects the expression of and affects the localization of AIFM1 protein]] (PMID 37783230)
- 5-hydroxydecanoic acid inhibits the reaction [baicalein inhibits the reaction [Bleomycin results in increased expression of BAX protein]] (PMID 37783230)
- 5-hydroxydecanoic acid inhibits the reaction [Diazoxide inhibits the reaction [Bleomycin results in increased expression of BAX protein]] (PMID 37783230)
- 5-hydroxydecanoic acid inhibits the reaction [baicalein inhibits the reaction [Bleomycin results in decreased expression of BCL2 protein]] (PMID 37783230)
- 5-hydroxydecanoic acid inhibits the reaction [Diazoxide inhibits the reaction [Bleomycin results in decreased expression of BCL2 protein]] (PMID 37783230)
- 5-hydroxydecanoic acid inhibits the reaction [baicalein inhibits the reaction [Bleomycin results in increased cleavage of CASP3 protein]] (PMID 37783230)
- 5-hydroxydecanoic acid inhibits the reaction [Sildenafil Citrate inhibits the reaction [Doxorubicin results in increased activity of CASP3 protein]] (PMID 15811867)
- 5-hydroxydecanoic acid inhibits the reaction [baicalein inhibits the reaction [Bleomycin results in increased expression of COL1A1 protein]] (PMID 37783230)
- 5-hydroxydecanoic acid inhibits the reaction [Diazoxide inhibits the reaction [Bleomycin results in increased expression of COL1A1 protein]] (PMID 37783230)
- 5-hydroxydecanoic acid inhibits the reaction [Diazoxide inhibits the reaction [Rotenone results in increased expression of and results in increased activity of NOS2 protein]] (PMID 16257489)
- 5-hydroxydecanoic acid inhibits the reaction [N-(1-methylethyl)-1,1,2-trimethylpropylamine inhibits the reaction [Rotenone results in increased expression of and results in increased activity of NOS2 protein]] (PMID 16257489)
- 5-hydroxydecanoic acid inhibits the reaction [baicalein inhibits the reaction [Bleomycin results in increased expression of TGFB1 protein]] (PMID 37783230)
- 5-hydroxydecanoic acid inhibits the reaction [Diazoxide inhibits the reaction [Bleomycin results in increased expression of TGFB1 protein]] (PMID 37783230)
- 5-hydroxydecanoic acid inhibits the reaction [Diazoxide inhibits the reaction [Rotenone results in increased secretion of TNF protein]] (PMID 16257489)
- 5-hydroxydecanoic acid inhibits the reaction [N-(1-methylethyl)-1,1,2-trimethylpropylamine inhibits the reaction [Rotenone results in increased secretion of TNF protein]] (PMID 16257489)

Effects on cell and tissue processes:
- 5-hydroxydecanoic acid inhibits the reaction [Sildenafil Citrate inhibits the reaction [Doxorubicin results in increased apoptotic process]], in Myocytes, Cardiac (PMID 15811867)
- 5-hydroxydecanoic acid inhibits the reaction [Diazoxide inhibits the reaction [Isoproterenol results in decreased glutathione peroxidase activity]], in Heart (PMID 27867086)
- 5-hydroxydecanoic acid inhibits the reaction [Diazoxide inhibits the reaction [Isoproterenol results in increased hydrogen peroxide biosynthetic process]], in Heart (PMID 27867086)
- 5-hydroxydecanoic acid inhibits the reaction [baicalein inhibits the reaction [Bleomycin results in increased negative regulation of mitochondrial membrane potential]], in Lung, Epithelial Cells, Cell Line (PMID 37783230)
- 5-hydroxydecanoic acid inhibits the reaction [Diazoxide inhibits the reaction [Bleomycin results in increased negative regulation of mitochondrial membrane potential]], in Lung, Epithelial Cells, Cell Line (PMID 37783230)
- 5-hydroxydecanoic acid inhibits the reaction [baicalein inhibits the reaction [Bleomycin results in increased positive regulation of apoptotic process]], in Lung, Epithelial Cells, Cell Line (PMID 37783230)
- 5-hydroxydecanoic acid inhibits the reaction [Diazoxide inhibits the reaction [Bleomycin results in increased positive regulation of apoptotic process]], in Lung, Epithelial Cells, Cell Line (PMID 37783230)
- 5-hydroxydecanoic acid inhibits the reaction [baicalein inhibits the reaction [Bleomycin results in increased positive regulation of reactive oxygen species biosynthetic process]], in Lung, Epithelial Cells, Cell Line (PMID 37783230)
- 5-hydroxydecanoic acid inhibits the reaction [Sildenafil Citrate inhibits the reaction [Doxorubicin results in decreased regulation of mitochondrial membrane potential]], in Myocytes, Cardiac, Cells, Cultured (PMID 15811867)
